Left side:
- 3beta-hydroxy-beta-cyclocitral [hydroxy-β-cyclocitral]: CHEBI:53167; formula C10H16O2, charge 0; SMILES CC1=C(C=O)C(C)(C)C[C@H](O)C1
- UDP-alpha-D-glucose [UDP-α-D-glucose(2−)]: CHEBI:58885; formula C15H22N2O17P2, charge -2; SMILES O=c1ccn([C@@H]2O[C@H](COP(=O)([O-])OP(=O)([O-])O[C@H]3O[C@H](CO)[C@@H](O)[C@H](O)[C@H]3O)[C@@H](O)[C@H]2O)c(=O)[nH]1
Right side:
- picrocrocin: CHEBI:53168; formula C16H26O7, charge 0
- UDP [UDP(3−)]: CHEBI:58223; formula C9H11N2O12P2, charge -3; SMILES O=c1ccn([C@@H]2O[C@H](COP(=O)([O-])OP(=O)([O-])[O-])[C@@H](O)[C@H]2O)c(=O)[nH]1
- H(+) [hydron]: CHEBI:15378; formula H, charge 1; SMILES [H+]
Status: approved, chemically balanced.

Literature: PMID:31356694

These participants make up RHEA:86931: 3beta-hydroxy-beta-cyclocitral + UDP-alpha-D-glucose = picrocrocin + UDP + H(+)
Cross-references: MetaCyc RXN-8477
